MNXR117437: 15-cis-phytoene desaturase

Reaction: 9,9',15-tri-cis-zeta-carotene (MNXM1716) + plastoquinol-9 (MNXM6387) = 15,9'-di-cis-phytofluene (MNXM2594) + plastoquinone-9 (MNXM732531)
Mass and charge balanced.
EC numbers: 1.3.5.5 (15-cis-phytoene desaturase)

The same reaction in each source database:
- MetaCyc RXN-12244 (15-cis-phytoene desaturase; 15-cis-phytoene:plastoquinone oxidoreductase; PDS; phytoene desaturase (ambiguous); plant-type phytoene desaturase): 15,9'-di-cis-phytofluene + a plastoquinone => 9,15,9'-tri-cis-zeta-carotene + a plastoquinol
- Rhea 30195: plastoquinone-9 + 15,9'-di-cis-phytofluene = plastoquinol-9 + 9,9',15-tri-cis-zeta-carotene
- ModelSEED rxn22683 (phytoene desaturase (ambiguous); 15-cis-phytoene desaturase; 15-cis-phytoene:plastoquinone oxidoreductase; PDS; RXN-12244.c; plant-type phytoene desaturase): Plastoquinone A + 15,9'-dicis-Phytofluene = Plastoquinol-9 + 9,15,9'-tricis-zeta-Carotene
- ModelSEED rxn28894 (RXNBWI-480.d): Plastoquinone A + 15,9'-dicis-phytofluene = Plastoquinol-9 + 9,15,9'-tricis-zeta-Carotene
- ModelSEED rxn44070 (phytoene desaturase (ambiguous)): 15,9'-dicis-Phytofluene + PLASTOQUINONE = Plastoquinol-9 + 9,15,9'-tricis-zeta-Carotene
